MNXR158661: Medium-Chain Acyl Coenzyme A Dehydrogenase

Reaction: (5Z)-tetradecenoyl-CoA + FAD = FADH2 + 2 H(+) + (2E,5Z)-tetradecadienoyl-CoA
Mass and charge balanced.
Compounds:
- (5Z)-tetradecenoyl-CoA (MNXM1101197; chebi:84650), C35H56N7O17P3S, charge -4, SMILES CCCCCCCC/C=C\CCCC(=O)SCCNC(=O)CCNC(=O)[C@H](O)C(C)(C)COP(=O)([O-])OP(=O)([O-])OC[C@H]1O[C@@H](N2C=NC3=C2N=CN=C3N)[C@H](O)[C@@H]1OP(=O)([O-])[O-]
- FAD (MNXM1364149; chebi:57692), C27H33N9O15P2, charge 0, SMILES CC1=CC2=C(C=C1C)N(C[C@H](O)[C@H](O)[C@H](O)COP(=O)(O)OP(=O)(O)OC[C@H]1O[C@@H](N3C=NC4=C3N=CN=C4N)[C@H](O)[C@@H]1O)C1=NC(=O)NC(=O)C1=N2
- FADH2 (MNXM1105762; chebi:58307), C27H33N9O15P2, charge -2, SMILES CC1=CC2=C(C=C1C)N(C[C@H](O)[C@H](O)[C@H](O)COP(=O)([O-])OP(=O)([O-])OC[C@H]1O[C@@H](N3C=NC4=C3N=CN=C4N)[C@H](O)[C@@H]1O)C1=C(N2)C(=O)NC(=O)N1
- H(+) (MNXM1; mnx:PROTON), H, charge 1, SMILES [H+]
- (2E,5Z)-tetradecadienoyl-CoA (MNXM741789; chebi:87701), C35H54N7O17P3S, charge -4, SMILES CCCCCCCC/C=C\C/C=C/C(=O)SCCNC(=O)CCNC(=O)[C@H](O)C(C)(C)COP(=O)([O-])OP(=O)([O-])OC[C@H]1O[C@@H](N2C=NC3=C2N=CN=C3N)[C@H](O)[C@@H]1OP(=O)([O-])[O-]

The same reaction in each source database:
- BiGG HMR_3234 (Medium-Chain Acyl Coenzyme A Dehydrogenase): Flavin adenine dinucleotide reduced + Trans,Cis-Myristo-2,5-Dienoyl Coenzyme A = Flavin adenine dinucleotide oxidized + 5Z-Tetradecenoyl Coenzyme A
- VMH HMR_3234: Flavin adenine dinucleotide oxidized + 5Z-tetradecenoyl-CoA => Flavin adenine dinucleotide reduced + Trans,Cis-Myristo-2,5-Dienoyl Coenzyme A
